Curated chemical-gene interactions, Comparative Toxicogenomics Database
Organism: Ovis aries

Interactions in context:
- the compound promotes the reaction [bisphenol A results in increased expression of ATF4 mRNA] (PMID 37691111)
- the compound promotes the reaction [bisphenol A results in increased expression of ATF6 mRNA] (PMID 37691111)
- the compound promotes the reaction [bisphenol A results in increased expression of ATF6 protein] (PMID 37691111)
- the compound promotes the reaction [bisphenol A results in increased expression of BAX mRNA] (PMID 37691111)
- the compound promotes the reaction [bisphenol A results in increased expression of BAX protein] (PMID 37691111)
- the compound promotes the reaction [bisphenol A results in decreased expression of BCL2 mRNA] (PMID 37691111)
- the compound promotes the reaction [bisphenol A results in decreased expression of BCL2 protein] (PMID 37691111)
- the compound promotes the reaction [bisphenol A results in increased expression of BECN1 mRNA] (PMID 37691111)
- the compound promotes the reaction [bisphenol A results in increased expression of CASP3 mRNA] (PMID 37691111)
- the compound promotes the reaction [bisphenol A results in increased expression of CASP3 protein] (PMID 37691111)
- the compound promotes the reaction [bisphenol A results in increased expression of CASP8 mRNA] (PMID 37691111)
- the compound promotes the reaction [bisphenol A results in increased expression of CASP9 mRNA] (PMID 37691111)
- the compound promotes the reaction [bisphenol A results in decreased expression of CAT mRNA] (PMID 37691111)
- the compound promotes the reaction [bisphenol A results in decreased expression of CAT protein] (PMID 37691111)
- the compound promotes the reaction [bisphenol A results in decreased expression of CLDN1 mRNA] (PMID 37691111)
- the compound promotes the reaction [bisphenol A results in decreased expression of CLDN1 protein] (PMID 37691111)
- the compound promotes the reaction [bisphenol A results in increased expression of DDIT3 mRNA] (PMID 37691111)
- the compound promotes the reaction [bisphenol A results in increased expression of DDIT3 protein] (PMID 37691111)
- the compound promotes the reaction [bisphenol A results in increased expression of FAS mRNA] (PMID 37691111)
- the compound promotes the reaction [bisphenol A results in decreased expression of GABPB1 mRNA] (PMID 37691111)
- the compound promotes the reaction [bisphenol A results in decreased expression of GPX1 mRNA] (PMID 37691111)
- the compound promotes the reaction [bisphenol A results in decreased expression of GPX1 protein] (PMID 37691111)
- the compound promotes the reaction [bisphenol A results in decreased expression of HMOX1 mRNA] (PMID 37691111)
- the compound promotes the reaction [bisphenol A results in increased expression of HSPA5 mRNA] (PMID 37691111)
- the compound promotes the reaction [bisphenol A results in increased expression of HSPA5 protein] (PMID 37691111)
- the compound promotes the reaction [bisphenol A results in increased expression of IL1B mRNA] (PMID 37691111)
- the compound promotes the reaction [bisphenol A results in increased expression of IL1B protein] (PMID 37691111)
- the compound promotes the reaction [bisphenol A results in increased expression of IL6 mRNA] (PMID 37691111)
- the compound promotes the reaction [bisphenol A results in increased expression of IL6 protein] (PMID 37691111)
- the compound promotes the reaction [bisphenol A results in increased expression of MAP1LC3A mRNA] (PMID 37691111)
- the compound promotes the reaction [bisphenol A results in increased lipidation of MAP1LC3B protein] (PMID 37691111)
- the compound promotes the reaction [bisphenol A results in increased expression of MYD88 mRNA] (PMID 37691111)
- the compound promotes the reaction [bisphenol A results in decreased expression of NQO1 mRNA] (PMID 37691111)
- the compound promotes the reaction [bisphenol A results in decreased expression of OCLN mRNA] (PMID 37691111)
- the compound promotes the reaction [bisphenol A results in decreased expression of OCLN protein] (PMID 37691111)
- the compound promotes the reaction [bisphenol A results in increased expression of PINK1 protein] (PMID 37691111)
- the compound promotes the reaction [bisphenol A results in increased expression of PRKN protein] (PMID 37691111)
- the compound promotes the reaction [bisphenol A results in increased expression of and results in increased phosphorylation of RELA protein] (PMID 37691111)
- the compound promotes the reaction [bisphenol A results in decreased expression of SOD2 mRNA] (PMID 37691111)
- the compound promotes the reaction [bisphenol A results in decreased expression of SOD2 protein] (PMID 37691111)
- the compound promotes the reaction [bisphenol A results in decreased expression of TJP1 mRNA] (PMID 37691111)
- the compound promotes the reaction [bisphenol A results in decreased expression of TJP1 protein] (PMID 37691111)
- the compound promotes the reaction [bisphenol A results in increased expression of TLR4 mRNA] (PMID 37691111)
- the compound promotes the reaction [bisphenol A results in increased expression of TLR4 protein] (PMID 37691111)
- the compound promotes the reaction [bisphenol A results in increased expression of TNF mRNA] (PMID 37691111)
- the compound promotes the reaction [bisphenol A results in increased expression of TNF protein] (PMID 37691111)
- the compound promotes the reaction [bisphenol A results in increased expression of TNFSF11 mRNA] (PMID 37691111)
- the compound promotes the reaction [bisphenol A results in increased expression of TP53 mRNA] (PMID 37691111)
- the compound promotes the reaction [bisphenol A results in increased expression of ULK1 mRNA] (PMID 37691111)

Effects on cell and tissue processes:
- the compound promotes the reaction [[bisphenol A affects ATP metabolic process] which results in decreased abundance of Adenosine Triphosphate], in Trophoblasts, Cells, Cultured, Mitochondria (PMID 37691111)
- the compound promotes the reaction [bisphenol A results in decreased cellular metabolic process], in Trophoblasts, Cells, Cultured (PMID 37691111)
- the compound promotes the reaction [bisphenol A results in decreased cytochrome-c oxidase activity], in Trophoblasts, Cells, Cultured, Mitochondria (PMID 37691111)
- the compound promotes the reaction [[bisphenol A affects estrogen metabolic process] which results in increased abundance of Estradiol], in Trophoblasts, Cells, Cultured (PMID 37691111)
- the compound promotes the reaction [bisphenol A results in decreased glutathione peroxidase activity], in Trophoblasts, Cells, Cultured (PMID 37691111)
- the compound promotes the reaction [[bisphenol A results in increased lipid oxidation] which results in increased abundance of Malondialdehyde], in Trophoblasts, Cells, Cultured (PMID 37691111)
- the compound promotes the reaction [bisphenol A results in decreased NADH dehydrogenase (ubiquinone) activity], in Trophoblasts, Cells, Cultured, Mitochondria (PMID 37691111)
- the compound promotes the reaction [[bisphenol A affects progesterone metabolic process] which results in decreased abundance of Progesterone], in Trophoblasts, Cells, Cultured (PMID 37691111)
- the compound promotes the reaction [[bisphenol A affects reactive oxygen species metabolic process] which results in increased abundance of Reactive Oxygen Species], in Trophoblasts, Cells, Cultured, Mitochondria (PMID 37691111)
- the compound promotes the reaction [bisphenol A affects regulation of mitochondrial membrane potential], in Trophoblasts, Cells, Cultured, Mitochondria (PMID 37691111)
- the compound promotes the reaction [bisphenol A results in decreased succinate dehydrogenase (ubiquinone) activity], in Trophoblasts, Cells, Cultured, Mitochondria (PMID 37691111)
- the compound promotes the reaction [bisphenol A results in decreased superoxide dismutase activity], in Trophoblasts, Cells, Cultured (PMID 37691111)
- the compound promotes the reaction [bisphenol A results in decreased ubiquinol-cytochrome-c reductase activity], in Trophoblasts, Cells, Cultured, Mitochondria (PMID 37691111)

Compound: Tunicamycin (MeSH D014415)
